Cadmium
Takifugu obscurus, Comparative Toxicogenomics Database, MeSH D002104

Cadmium results in increased expression of mRNA:
- GSTM.1, GSTO1, GSTZ1 (PMID 19744577)
